Pathway figure: Schematic representation and overview of PTEN/PI3K/AKT signaling and a model of the mechanism of peroxisome proliferator-activated receptor (PPAR) action
Paper: Diets involved in PPAR and PI3K/AKT/PTEN pathway may contribute to neuroprotection in a traumatic brain injury. Yasuko Kitagishi, et al. Alzheimers Res Ther. 2013;5(5):42-42. PMC3978568, F1
Text mining of the figure suggests these Homo sapiens genes: PTEN, TSC2, TSC1, MTOR, CTNNB1

Caption: Schematic representation and overview of PTEN/PI3K/AKT signaling and a model of the mechanism of peroxisome proliferator-activated receptor (PPAR) action. Similar to other nuclear hormone receptors, PPARs act as a ligand-activated transcription factor. PPARs, in response to ligand binding, hetero-dimerize with retinoid-X-receptor (RXR) and bind PPAR response element (PPRE) DNA sequences in the promoters of target genes, including PTEN. The uncontrolled generation of reactive oxygen species (ROS) might contribute to cell proliferation by inhibiting PTEN function. Examples of molecules known to act on the PTEN/PI3K/AKT regulatory pathways are also shown; these molecules may relate to the function of presenilin. Hammerheads mean inhibition. Some critical pathways have been omitted for clarity. GSK3, glycogen synthase kinase-3; HDM2, human homologue of murine mdm2; HIF-1α, hypoxia-inducible factor-1α; IKK, IκB kinase; MAPK, mitogen-activated protein kinase; mTOR, mammalian target of rapamycin; NF-κB, nuclear factor-kappa-B; NOS, nitric oxide synthase; PI3K, phosphoinositide-3 kinase; PTEN, phosphatase and tensin homologue deleted on chromosome 10; PUFA, polyunsaturated fatty acid; RA, retinoic acid; TSC, tuberous sclerosis complex; TSP1, thrombospondin 1; VEGF, vascular endothelial growth factor.
